Relations of Homo sapiens NEXN in Comparative Toxicogenomics Database, through Pathway Commons
This database curates links between chemicals and genes. Its gene-to-gene pairs are inferred by rule, often only because both genes are linked to the same chemical, so the cited papers may not show a direct effect.

NEXN has its expression controlled by IFNA1 [PMID 20370541]; IFNA13 [PMID 20370541]; NOG [PMID 27188386]; TGFB1 [PMID 30165855].
NEXN is affected by 17beta-estradiol [PMID 20823114, 30165855]; 2,3,7,8-tetrachlorodibenzodioxine [PMID 21570461, 22298810]; Bisphenol B [PMID 34186270]; FR900359 [PMID 37730182]; N(alpha)-methyl-L-tryptophan [PMID 31054353]; S-(1,2-dichlorovinyl)-L-cysteine [PMID 35811015]; acrylamide [PMID 32763439]; all-trans-retinoic acid [PMID 24977338, 33167477]; ammonium hexachloroplatinate [PMID 19527780]; aristolochic acid A [PMID 33212167]; benzo[a]pyrene [PMID 27901495]; bisphenol A [PMID 25047013, 27685785, 33221593, 34186270, 37567409]; bisphenol F [PMID 34186270]; bucladesine [PMID 20823114]; calcitriol [PMID 16002434, 26485663]; carbamazepine [PMID 25979313]; cisplatin [PMID 22023808, 27392435]; coumarin [PMID 35688186]; crocidolite asbestos [PMID 18687144]; cyclosporin A [PMID 27989131]; dexamethasone [PMID 25047013]; dorsomorphin [PMID 27188386]; doxorubicin [PMID 17888722, 29385562, 29803840]; formaldehyde [PMID 23649840]; glycidyl methacrylate [PMID 36641056].
NEXN is affected by hexadecanoic acid [PMID 28073184]; hexamethylene diisocyanate [PMID 19527780]; leflunomide [PMID 28988120]; levonorgestrel [PMID 19074003]; lipopolysaccharide [PMID 35811015]; medroxyprogesterone acetate [PMID 20823114]; methyl methanesulfonate [PMID 23649840]; nickel sulfate [PMID 22714537]; phenylmercury acetate [PMID 26272509, 27188386]; protein kinase inhibitor [PMID 28003376]; quercetin [PMID 21632981]; resorcinol [PMID 22623647]; silicon dioxide [PMID 25895662]; sodium arsenite [PMID 21925251, 25879800, 34032870]; sodium dodecyl sulfate [PMID 31734321]; temozolomide [PMID 31758290]; testosterone [PMID 33359661]; testosterone undecanoate [PMID 19074003]; triadimefon [PMID 26705709]; triclosan [PMID 30510588]; trimellitic anhydride [PMID 19527780]; valproic acid [PMID 15901671, 25979313, 28001369, 29154799]; zidovudine [PMID 20370541].